MNXR204615: reaction in the MetaNetX namespace

Reaction: nicotinate beta-D-ribonucleotide (MNXM1108016) + 2 H(+) (MNXM1) + AMP (MNXM728294) = Deamino-NAD (MNXM1560596) + H2O (WATER)
Mass and charge balanced.
Compounds:
- nicotinate beta-D-ribonucleotide (MNXM1108016; chebi:57502), C11H12NO9P, charge -2, SMILES O=C([O-])C1=CC=C[N+]([C@@H]2O[C@H](COP(=O)([O-])[O-])[C@@H](O)[C@H]2O)=C1
- H(+) (MNXM1; mnx:PROTON), H, charge 1, SMILES [H+]
- AMP (MNXM728294; chebi:456215), C10H12N5O7P, charge -2, SMILES NC1=NC=NC2=C1N=CN2[C@@H]1O[C@H](COP(=O)([O-])[O-])[C@@H](O)[C@H]1O
- Deamino-NAD (MNXM1560596; vmhM:dnad), C21H24N6O15P2, charge -2, SMILES NC1=C2N=CN(C3O[C@@H](COP(=O)([O-])OP(=O)([O-])OC[C@@H]4OC([N+]5=CC=CC(C(=O)[O-])=C5)C(O)[C@H]4O)[C@H](O)C3O)C2=NC=N1
- H2O (WATER; mnx:WATER), H2O, charge 0, SMILES [H]O[H]

The same reaction in each source database:
- VMH DNADDP: Water + Deamino-NAD+ => 2 h + AMP + Nicotinate D-ribonucleotide
- VMH r0584: Water + Deamino-NAD+ => 2 h + AMP + Nicotinate D-ribonucleotide
